Curated chemical-gene interactions, Comparative Toxicogenomics Database (part 3 of 4)
Organism: Rattus norvegicus

- the compound affects cAMP metabolic process, in Ovary (PMID 32456565)
- [the compound affects cAMP metabolic process] which results in decreased abundance of Cyclic AMP, in Ovary (PMID 32456565)
- [the compound co-treated with Melatonin] results in increased cell differentiation, in Urothelium (PMID 18339125)
- the compound results in decreased cell division, in Erythrocytes (PMID 34425170)
- [the compound co-treated with Melatonin] affects cell population proliferation, in Urothelium (PMID 18339125)
- the compound results in decreased cell population proliferation, in Embryonic Structures (PMID 8312451)
- the compound results in decreased cell population proliferation, in Neuroglia, Cell Line, Tumor (PMID 18202011)
- the compound results in decreased cell population proliferation, in Ovarian Follicle, Granulosa Cells (PMID 36154502)
- [the compound results in decreased cell population proliferation] which results in decreased expression of MKI67 protein, in Ovarian Follicle, Granulosa Cells (PMID 36154502)
- Melatonin inhibits the reaction [the compound results in decreased cell population proliferation], in Ovarian Follicle, Granulosa Cells (PMID 36154502)
- Melatonin inhibits the reaction [[the compound results in decreased cell population proliferation] which results in decreased expression of MKI67 protein], in Ovarian Follicle, Granulosa Cells (PMID 36154502)
- the compound results in decreased cellular metabolic process, in Hepatic Stellate Cells, Cell Line, Transformed (PMID 38740238)
- the compound results in increased cellular response to DNA damage stimulus, in Leukocytes (PMID 23702825, 34627991)
- the compound results in increased cellular response to DNA damage stimulus, in Liver (PMID 34627991)
- chrysin inhibits the reaction [the compound results in decreased cGMP biosynthetic process], in Urinary Bladder (PMID 37263553)
- the compound results in decreased cGMP biosynthetic process, in Urinary Bladder (PMID 37263553)
- coenzyme Q10 inhibits the reaction [the compound results in decreased cognition] (PMID 39209270)
- the compound results in decreased cognition (PMID 39209270)
- the compound affects creatinine metabolic process, in Kidney (PMID 36198566)
- [the compound affects creatinine metabolic process] which results in increased abundance of Creatinine, in Kidney (PMID 36198566)
- herbacetin inhibits the reaction [[the compound affects creatinine metabolic process] which results in increased abundance of Creatinine], in Kidney (PMID 36198566)
- the compound results in decreased cytochrome-c oxidase activity, in Kidney, Mitochondria (PMID 36198566)
- herbacetin inhibits the reaction [the compound results in decreased cytochrome-c oxidase activity], in Kidney, Mitochondria (PMID 36198566)
- the compound results in increased cytoplasmic sequestering of transcription factor, in Testis (PMID 32197949)
- [the compound results in increased cytoplasmic sequestering of transcription factor] which affects the localization of NFE2L2 protein, in Testis (PMID 32197949)
- sacubitril and valsartan sodium hydrate drug combination inhibits the reaction [the compound results in increased cytoplasmic sequestering of transcription factor], in Testis (PMID 32197949)
- sacubitril and valsartan sodium hydrate drug combination inhibits the reaction [[the compound results in increased cytoplasmic sequestering of transcription factor] which affects the localization of NFE2L2 protein], in Testis (PMID 32197949)
- Valsartan inhibits the reaction [the compound results in increased cytoplasmic sequestering of transcription factor], in Testis (PMID 32197949)
- Valsartan inhibits the reaction [[the compound results in increased cytoplasmic sequestering of transcription factor] which affects the localization of NFE2L2 protein], in Testis (PMID 32197949)
- coenzyme Q10 inhibits the reaction [[the compound results in increased detection of oxidative stress] which results in decreased activity of CAT protein], in Hippocampus (PMID 39209270)
- coenzyme Q10 inhibits the reaction [[the compound results in increased detection of oxidative stress] which results in increased abundance of Malondialdehyde], in Hippocampus (PMID 39209270)
- the compound results in increased detection of oxidative stress, in Hepatic Stellate Cells, Cell Line, Transformed (PMID 38740238)
- the compound results in increased detection of oxidative stress, in Hippocampus (PMID 39209270)
- [the compound results in increased detection of oxidative stress] which results in decreased abundance of Glutathione, in Hepatic Stellate Cells, Cell Line, Transformed (PMID 38740238)
- [the compound results in increased detection of oxidative stress] which results in decreased activity of CAT protein, in Hippocampus (PMID 39209270)
- [the compound results in increased detection of oxidative stress] which results in increased abundance of Malondialdehyde, in Hepatic Stellate Cells, Cell Line, Transformed (PMID 38740238)
- [the compound results in increased detection of oxidative stress] which results in increased abundance of Malondialdehyde (PMID 39209270)
- [the compound results in increased detection of oxidative stress] which results in increased abundance of Reactive Oxygen Species, in Hepatic Stellate Cells, Cell Line, Transformed (PMID 38740238)
- Cilostazol inhibits the reaction [[the compound affects estrogen metabolic process] which results in decreased abundance of Estradiol], in Serum (PMID 32456565)
- the compound affects estrogen metabolic process, in Serum (PMID 32456565, 36154502)
- [the compound affects estrogen metabolic process] which results in decreased abundance of Estradiol, in Serum (PMID 32456565, 36154502)
- Melatonin inhibits the reaction [[the compound affects estrogen metabolic process] which results in decreased abundance of Estradiol], in Serum (PMID 36154502)
- the compound results in decreased glutathione biosynthetic process, in Liver (PMID 25753322)
- [the compound results in decreased glutathione biosynthetic process] which results in decreased abundance of Glutathione, in Brain (PMID 37419146)
- Quercetin inhibits the reaction [[the compound results in decreased glutathione biosynthetic process] which results in decreased abundance of Glutathione], in Brain (PMID 37419146)
- Rutin inhibits the reaction [the compound results in decreased glutathione biosynthetic process], in Liver (PMID 25753322)
- Cilostazol inhibits the reaction [[the compound affects glutathione metabolic process] which results in decreased abundance of Glutathione], in Ovary (PMID 32456565)
- the compound affects glutathione metabolic process, in Liver (PMID 33992719, 34748891)
- the compound affects glutathione metabolic process, in Kidney (PMID 34748891)
- the compound affects glutathione metabolic process, in Heart (PMID 35762198)
- the compound affects glutathione metabolic process, in Ovary (PMID 32456565)
- [the compound affects glutathione metabolic process] which results in decreased abundance of Glutathione, in Liver (PMID 33992719, 34748891)
- [the compound affects glutathione metabolic process] which results in decreased abundance of Glutathione, in Kidney (PMID 34748891)
- [the compound affects glutathione metabolic process] which results in decreased abundance of Glutathione, in Heart (PMID 35762198)
- [the compound affects glutathione metabolic process] which results in decreased abundance of Glutathione, in Ovary (PMID 32456565)
- the compound results in increased glutathione metabolic process, in Testis (PMID 32197949)
- [the compound results in increased glutathione metabolic process] which results in decreased abundance of Glutathione, in Testis (PMID 32197949)
- naringin inhibits the reaction [[the compound affects glutathione metabolic process] which results in decreased abundance of Glutathione], in Liver (PMID 33992719)
- Nitroarginine inhibits the reaction [Simvastatin inhibits the reaction [[the compound affects glutathione metabolic process] which results in decreased abundance of Glutathione]], in Heart (PMID 35762198)
- Quercetin inhibits the reaction [[the compound affects glutathione metabolic process] which results in decreased abundance of Glutathione], in Kidney (PMID 34748891)
- Quercetin inhibits the reaction [[the compound affects glutathione metabolic process] which results in decreased abundance of Glutathione], in Liver (PMID 34748891)
- sacubitril and valsartan sodium hydrate drug combination inhibits the reaction [the compound results in increased glutathione metabolic process], in Testis (PMID 32197949)
- sacubitril and valsartan sodium hydrate drug combination inhibits the reaction [[the compound results in increased glutathione metabolic process] which results in decreased abundance of Glutathione], in Testis (PMID 32197949)
- Simvastatin inhibits the reaction [[the compound affects glutathione metabolic process] which results in decreased abundance of Glutathione], in Heart (PMID 35762198)
- Valsartan inhibits the reaction [the compound results in increased glutathione metabolic process], in Testis (PMID 32197949)
- Valsartan inhibits the reaction [[the compound results in increased glutathione metabolic process] which results in decreased abundance of Glutathione], in Testis (PMID 32197949)
- the compound results in decreased glutathione peroxidase activity, in Liver (PMID 25753322, 33992719, 34748891)
- the compound results in decreased glutathione peroxidase activity, in Kidney (PMID 34748891, 36198566)
- herbacetin inhibits the reaction [the compound results in decreased glutathione peroxidase activity], in Kidney (PMID 36198566)
- naringin inhibits the reaction [the compound results in decreased glutathione peroxidase activity], in Liver (PMID 33992719)
- Quercetin inhibits the reaction [the compound results in decreased glutathione peroxidase activity], in Kidney (PMID 34748891)
- Quercetin inhibits the reaction [the compound results in decreased glutathione peroxidase activity], in Liver (PMID 34748891)
- Rutin inhibits the reaction [the compound results in decreased glutathione peroxidase activity], in Liver (PMID 25753322)
- the compound results in decreased glutathione transferase activity, in Kidney (PMID 34748891)
- the compound results in decreased glutathione transferase activity, in Liver (PMID 34748891)
- the compound results in increased glutathione transferase activity, in Liver (PMID 33992719)
- Quercetin inhibits the reaction [the compound results in decreased glutathione transferase activity], in Kidney (PMID 34748891)
- Quercetin inhibits the reaction [the compound results in decreased glutathione transferase activity], in Liver (PMID 34748891)
- crocin inhibits the reaction [[the compound affects hydrogen peroxide metabolic process] which results in increased abundance of Hydrogen Peroxide], in Serum (PMID 23488790)
- crocin inhibits the reaction [[the compound affects hydrogen peroxide metabolic process] which results in increased abundance of Hydrogen Peroxide], in Liver (PMID 23488790)
- crocin inhibits the reaction [[the compound affects hydrogen peroxide metabolic process] which results in increased abundance of Hydrogen Peroxide], in Kidney (PMID 23488790)
- crocin inhibits the reaction [[the compound affects hydrogen peroxide metabolic process] which results in increased abundance of Hydrogen Peroxide], in Spleen (PMID 23488790)
- [the compound affects hydrogen peroxide metabolic process] which results in increased abundance of Hydrogen Peroxide, in Serum (PMID 23488790)
- [the compound affects hydrogen peroxide metabolic process] which results in increased abundance of Hydrogen Peroxide, in Liver (PMID 23488790)
- [the compound affects hydrogen peroxide metabolic process] which results in increased abundance of Hydrogen Peroxide, in Kidney (PMID 23488790)
- [the compound affects hydrogen peroxide metabolic process] which results in increased abundance of Hydrogen Peroxide, in Spleen (PMID 23488790)
- Silymarin inhibits the reaction [[the compound affects hydrogen peroxide metabolic process] which results in increased abundance of Hydrogen Peroxide], in Serum (PMID 23488790)
- Silymarin inhibits the reaction [[the compound affects hydrogen peroxide metabolic process] which results in increased abundance of Hydrogen Peroxide], in Liver (PMID 23488790)
- Silymarin inhibits the reaction [[the compound affects hydrogen peroxide metabolic process] which results in increased abundance of Hydrogen Peroxide], in Kidney (PMID 23488790)
- Silymarin inhibits the reaction [[the compound affects hydrogen peroxide metabolic process] which results in increased abundance of Hydrogen Peroxide], in Spleen (PMID 23488790)
- the compound results in decreased hydrolase activity, acting on ester bonds, in Brain (PMID 25082528)
- the compound affects hydroperoxide metabolic process, in Liver (PMID 33992719)
- [the compound affects hydroperoxide metabolic process] which results in increased abundance of Hydrogen Peroxide, in Liver (PMID 33992719)
- naringin inhibits the reaction [[the compound affects hydroperoxide metabolic process] which results in increased abundance of Hydrogen Peroxide], in Liver (PMID 33992719)
- the compound results in increased indoleamine 2,3-dioxygenase activity, in Kidney (PMID 34748891)
- the compound results in increased indoleamine 2,3-dioxygenase activity, in Liver (PMID 34748891)
- Quercetin inhibits the reaction [the compound results in increased indoleamine 2,3-dioxygenase activity], in Kidney (PMID 34748891)
- Quercetin inhibits the reaction [the compound results in increased indoleamine 2,3-dioxygenase activity], in Liver (PMID 34748891)
- the compound results in decreased lactate dehydrogenase activity, in Liver (PMID 33992719)
- the compound results in increased lactate dehydrogenase activity, in Serum (PMID 33992719)
- [the compound results in increased negative regulation of glycolytic process] which results in decreased lactate dehydrogenase activity, in Testis (PMID 32197949)
- naringin inhibits the reaction [the compound results in decreased lactate dehydrogenase activity], in Liver (PMID 33992719)
- naringin inhibits the reaction [the compound results in increased lactate dehydrogenase activity], in Serum (PMID 33992719)
- sacubitril and valsartan sodium hydrate drug combination inhibits the reaction [[the compound results in increased negative regulation of glycolytic process] which results in decreased lactate dehydrogenase activity], in Testis (PMID 32197949)
- Valsartan inhibits the reaction [[the compound results in increased negative regulation of glycolytic process] which results in decreased lactate dehydrogenase activity], in Testis (PMID 32197949)
- the compound results in decreased L-aspartate:2-oxoglutarate aminotransferase activity, in Liver (PMID 33992719)
- the compound results in increased L-aspartate:2-oxoglutarate aminotransferase activity, in Serum (PMID 33992719, 34748891)
- naringin inhibits the reaction [the compound results in decreased L-aspartate:2-oxoglutarate aminotransferase activity], in Liver (PMID 33992719)
- naringin inhibits the reaction [the compound results in increased L-aspartate:2-oxoglutarate aminotransferase activity], in Serum (PMID 33992719)
- Quercetin inhibits the reaction [the compound results in increased L-aspartate:2-oxoglutarate aminotransferase activity], in Serum (PMID 34748891)
- Cilostazol inhibits the reaction [the compound results in increased leukocyte migration involved in inflammatory response], in Ovary (PMID 32456565)
- the compound results in increased leukocyte migration involved in inflammatory response, in Heart (PMID 35762198)
- the compound results in increased leukocyte migration involved in inflammatory response, in Ovary (PMID 32456565)
- the compound results in increased leukocyte migration involved in inflammatory response, in Kidney (PMID 36198566)
- the compound results in increased leukocyte migration involved in inflammatory response, in Ovarian Follicle (PMID 36154502)
- herbacetin inhibits the reaction [the compound results in increased leukocyte migration involved in inflammatory response], in Kidney (PMID 36198566)
- Simvastatin inhibits the reaction [the compound results in increased leukocyte migration involved in inflammatory response], in Heart (PMID 35762198)
- the compound affects lipid catabolic process, in Liver (PMID 33992719, 34748891)
- the compound affects lipid catabolic process, in Urinary Bladder, Urothelium (PMID 32615180)
- the compound affects lipid catabolic process, in Kidney (PMID 34748891)
- the compound affects lipid catabolic process, in Heart (PMID 35762198)
- [the compound affects lipid catabolic process] which results in increased abundance of Malondialdehyde, in Liver (PMID 33992719, 34748891)
- [the compound affects lipid catabolic process] which results in increased abundance of Malondialdehyde, in Urinary Bladder, Urothelium (PMID 32615180)
- [the compound affects lipid catabolic process] which results in increased abundance of Malondialdehyde, in Kidney (PMID 34748891)
- [the compound affects lipid catabolic process] which results in increased abundance of Malondialdehyde, in Heart (PMID 35762198)
- naringin affects the reaction [[the compound affects lipid catabolic process] which results in increased abundance of Malondialdehyde], in Liver (PMID 33992719)
- Nitroarginine inhibits the reaction [Simvastatin inhibits the reaction [[the compound affects lipid catabolic process] which results in increased abundance of Malondialdehyde]], in Heart (PMID 35762198)
- O-1602 compound inhibits the reaction [[the compound affects lipid catabolic process] which results in increased abundance of Malondialdehyde], in Urinary Bladder, Urothelium (PMID 32615180)
- Quercetin inhibits the reaction [[the compound affects lipid catabolic process] which results in increased abundance of Malondialdehyde], in Kidney (PMID 34748891)
- Quercetin inhibits the reaction [[the compound affects lipid catabolic process] which results in increased abundance of Malondialdehyde], in Liver (PMID 34748891)
- Simvastatin inhibits the reaction [[the compound affects lipid catabolic process] which results in increased abundance of Malondialdehyde], in Heart (PMID 35762198)
- Anthocyanins inhibits the reaction [the compound results in increased lipid oxidation], in Lung (PMID 25451569)
- Cilostazol inhibits the reaction [[the compound results in increased lipid oxidation] which results in increased abundance of Malondialdehyde], in Ovary (PMID 32456565)
- the compound results in increased lipid oxidation, in Lung (PMID 25451569)
- the compound results in increased lipid oxidation, in Testis (PMID 25446862)
- the compound results in increased lipid oxidation, in Ovary (PMID 32456565)
- the compound results in increased lipid oxidation, in Kidney (PMID 36198566)
- the compound results in increased lipid oxidation, in Hepatic Stellate Cells, Cell Line, Transformed (PMID 38740238)
- [the compound results in increased lipid oxidation] which results in increased abundance of Malondialdehyde, in Ovary (PMID 32456565)
- [the compound results in increased lipid oxidation] which results in increased abundance of Malondialdehyde, in Kidney (PMID 36198566)
- [the compound results in increased lipid oxidation] which results in increased abundance of Malondialdehyde, in Hepatic Stellate Cells, Cell Line, Transformed (PMID 38740238)
- herbacetin inhibits the reaction [[the compound results in increased lipid oxidation] which results in increased abundance of Malondialdehyde], in Kidney (PMID 36198566)
- Plant Extracts inhibits the reaction [the compound results in increased lipid oxidation], in Lung (PMID 25451569)
- Plant Extracts inhibits the reaction [the compound results in increased lipid oxidation], in Testis (PMID 25446862)
- coenzyme Q10 inhibits the reaction [the compound results in decreased locomotion involved in locomotory behavior] (PMID 39209270)
- the compound results in decreased locomotion involved in locomotory behavior (PMID 39209270)
- the compound results in decreased malate dehydrogenase activity, in Kidney (PMID 36198566)
- herbacetin inhibits the reaction [the compound results in decreased malate dehydrogenase activity], in Kidney (PMID 36198566)
- [the compound affects regulation of mitochondrial membrane potential] which results in increased membrane depolarization, in Kidney, Mitochondria (PMID 36198566)
- the compound results in increased membrane depolarization, in Kidney, Mitochondria (PMID 36198566)
- herbacetin inhibits the reaction [[the compound affects regulation of mitochondrial membrane potential] which results in increased membrane depolarization], in Kidney, Mitochondria (PMID 36198566)
- herbacetin inhibits the reaction [the compound results in increased membrane depolarization], in Kidney, Mitochondria (PMID 36198566)
- allyl sulfide inhibits the reaction [the compound results in increased membrane lipid catabolic process], in Kidney (PMID 31779506)
- crocin inhibits the reaction [[the compound affects membrane lipid catabolic process] which results in increased abundance of Malondialdehyde], in Liver (PMID 23488790)
- crocin inhibits the reaction [[the compound affects membrane lipid catabolic process] which results in increased abundance of Malondialdehyde], in Kidney (PMID 23488790)
- crocin inhibits the reaction [[the compound affects membrane lipid catabolic process] which results in increased abundance of Malondialdehyde], in Spleen (PMID 23488790)
- [the compound affects membrane lipid catabolic process] which results in increased abundance of Malondialdehyde, in Liver (PMID 23488790)
- [the compound affects membrane lipid catabolic process] which results in increased abundance of Malondialdehyde, in Kidney (PMID 23488790)
- [the compound affects membrane lipid catabolic process] which results in increased abundance of Malondialdehyde, in Spleen (PMID 23488790)
- the compound results in increased membrane lipid catabolic process, in Kidney (PMID 20621952, 31779506)
- the compound results in increased membrane lipid catabolic process, in Urinary Bladder (PMID 20661687)
- the compound results in increased membrane lipid catabolic process, in Liver (PMID 3435898)
- the compound results in increased membrane lipid catabolic process, in Cerebral Cortex (PMID 35906875)
- the compound results in increased membrane lipid catabolic process, in Hippocampus (PMID 35906875)
- [the compound results in increased membrane lipid catabolic process] which results in increased abundance of Malondialdehyde, in Brain (PMID 37419146)
- Quercetin inhibits the reaction [the compound results in increased membrane lipid catabolic process], in Cerebral Cortex (PMID 35906875)
- Quercetin inhibits the reaction [the compound results in increased membrane lipid catabolic process], in Hippocampus (PMID 35906875)
- Quercetin inhibits the reaction [[the compound results in increased membrane lipid catabolic process] which results in increased abundance of Malondialdehyde], in Brain (PMID 37419146)
- Silymarin inhibits the reaction [[the compound affects membrane lipid catabolic process] which results in increased abundance of Malondialdehyde], in Liver (PMID 23488790)
- Silymarin inhibits the reaction [[the compound affects membrane lipid catabolic process] which results in increased abundance of Malondialdehyde], in Kidney (PMID 23488790)
- Silymarin inhibits the reaction [[the compound affects membrane lipid catabolic process] which results in increased abundance of Malondialdehyde], in Spleen (PMID 23488790)
- the compound results in decreased memory, in Brain (PMID 37419146)
- the compound results in increased microglial cell proliferation, in Telencephalon, Diencephalon, Microglia (PMID 11276054)

Compound: Cyclophosphamide (MeSH D003520)
